Naphthalene degradation (SABIO-RK pathway)

1. trans-O-Hydroxybenzylidenepyruvate <-> 2-Hydroxychromene-2-carboxylate
2. Tetralin <-> 5,6,7,8-Tetrahydro-2-naphthoic acid
3. Fumarate + 2-Methylnaphthalene <-> Naphthyl-2-methyl-succinic acid
4. cis-1,2-Dihydroxy-1,2-dihydro-7-methylnaphthalene <-> 4-Methylsalicylate
5. NAD+ + (2-Naphthyl)methanol <-> NADH + H+ + 2-Naphthaldehyde
6. NAD+ + H2O + Salicylaldehyde <-> NADH + H+ + Salicylate
   aldehyde dehydrogenase (NAD+) (EC 1.2.1.3): Homo sapiens ALDH2 (P05091)
7. NAD+ + cis-1,2-Dihydroxy-1,2-dihydro-7-hydroxymethylnaphthalene <-> NADH + H+ + 1,2-Dihydroxy-7-hydroxymethylnaphthalene
8. NAD+ + 1-Hydroxymethylnaphthalene <-> NADH + H+ + 1-Naphthaldehyde
9. Coenzyme A + Naphthyl-2-methyl-succinyl-CoA <-> Succinyl-CoA + 2-Naphthoyl-CoA
10. Naphthyl-2-methyl-succinyl-CoA <-> 2 H+ + Naphthyl-2-methylene-succinyl-CoA
11. cis-1,2-Dihydroxy-1,2-dihydro-8-carboxynaphthalene <-> 1,2-Dihydroxy-8-carboxynaphthalene
12. NAD+ + cis-1,2-Dihydroxy-1,2-dihydro-8-methylnaphthalene <-> NADH + H+ + 1,2-Dihydroxy-8-methylnaphthalene
13. NAD+ + cis-1,2-Dihydronaphthalene-1,2-diol <-> NADH + H+ + Naphthalene-1,2-diol
14. 5,6,7,8-Tetrahydro-2-naphthoic acid <-> Decahydro-2-naphthoic acid
15. 5,6,7,8-Tetrahydro-2-naphthoic acid <-> cis-2-Carboxycyclohexyl-acetic acid
16. Succinyl-CoA + Naphthyl-2-methyl-succinic acid <-> Succinate + Naphthyl-2-oxomethyl-succinyl-CoA
17. 2-Naphthaldehyde <-> 4-Formylsalicylic acid
18. NAD+ + H2O + 2-Naphthaldehyde <-> NADH + H+ + 2-Naphthoic acid
   aldehyde dehydrogenase (NAD+) (EC 1.2.1.3): Homo sapiens ALDH2 (P05091)
19. O2 + 1,2-Dihydroxy-7-hydroxymethylnaphthalene <-> 2-Hydroxy-7-hydroxymethylchromene-2-carboxylate
20. NAD+ + H2O + 1-Naphthaldehyde <-> NADH + H+ + 1-Naphthoic acid
21. H2O + Naphthyl-2-methylene-succinyl-CoA <-> Naphthyl-2-hydroxymethyl-succinyl CoA
22. O2 + 1,2-Dihydroxy-8-carboxynaphthalene <-> 2-Carboxy-2-hydroxy-8-carboxychromene
23. O2 + 1,2-Dihydroxy-8-methylnaphthalene <-> 2-Hydroxy-8-methylchromene-2-carboxylate
24. O2 + Naphthalene-1,2-diol <-> 2-Hydroxychromene-2-carboxylate
   1,2-dihydroxynaphthalene dioxygenase (EC 1.13.11.56): Sphingobium xenophagum nsaC (P74836)
25. 2-Naphthoic acid <-> 5,6,7,8-Tetrahydro-2-naphthoic acid
26. 2-Naphthoic acid <-> 1-Hydroxy-2-naphthoate
27. 2-Hydroxy-7-hydroxymethylchromene-2-carboxylate <-> 2-Hydroxy-4-hydroxymethylbenzalpyruvate
28. Naphthyl-2-hydroxymethyl-succinyl CoA <-> 2 H+ + Naphthyl-2-oxomethyl-succinyl-CoA
29. 2-Carboxy-2-hydroxy-8-carboxychromene <-> 2-Hydroxy-3-carboxybenzalpyruvate
30. 2-Hydroxy-8-methylchromene-2-carboxylate <-> 2-Hydroxy-3-methylbenzalpyruvate
31. H2O + 2-Hydroxy-4-hydroxymethylbenzalpyruvate <-> Pyruvate + 4-Hydroxymethylsalicylaldehyde
32. H2O + 2-Hydroxy-3-carboxybenzalpyruvate <-> Pyruvate + 3-Formylsalicylic acid
33. H2O + 2-Hydroxy-3-methylbenzalpyruvate <-> Pyruvate + 3-Methylsalicylaldehyde
34. NAD+ + H2O + 4-Hydroxymethylsalicylaldehyde <-> NADH + H+ + 4-Hydroxymethylsalicylate
35. H2O + O2 + 3-Formylsalicylic acid <-> H2O2 + 2-Hydroxyisophthalic acid
36. NAD+ + H2O + 3-Methylsalicylaldehyde <-> NADH + H+ + 3-Methylsalicylate
37. 2-Hydroxyisophthalic acid <-> CO2 + Salicylate